Role of the CD40–CD40L pathway during the CD8 primary response
CD40 Signaling to the Rescue: A CD8 Exhaustion Perspective in Chronic Infectious Diseases. Rajarshi Bhadra, et al. Crit Rev Immunol. ;33(4):361-378. PMC4051158, FIGURE 1

Role of the CD40–CD40L pathway during the CD8 primary response. Multiple models have proposed to explain the role of the CD40–CD40L pathway in mediating CD4 help to CD8 T cells. (A) The first model suggests that CD40L-bearing CD4 T cells fully activate or license APC by engaging CD40 on APC. Such licensed or highly activated DC can then prime CD8 T cells. (B) The second model suggests that CD8 T cells either simultaneously or sequentially interact with antigen-presenting cells and CD40L-expressing CD4 T cells, which permits full activation of CD8 T cells. (C) However, in acute infectious disease models, CD4 T-cell help is dispensable for the CD8 primary response and CD8-intrinsic CD40 signaling plays a minimal role in mediating CD8-response development. For certain infections, even CD8-extrinsic CD40 signaling is not required for optimal CD8 response. This may be due to pathogen-mediated activation of TLRs on APCs and consequent inflammatory milieu, which may overcome the need for CD4 help or CD40 signaling.

Candidate Homo sapiens genes, from OCR of the figure and alias matching: CD40, APC, CD4
